Organism: Homo sapiens

Steps in order:

Reaction 1: IGF1,2:p-Y1161,1165,1166-IGF1R binds IRS2
IRS2 binds the NPEY-juxtamembrane motif of phosphorylated IGF1R (He et al. 1996, Kim et al. 1998). IRS2 is cytosolic while IRS1 and IRS4 are located in the plasma membrane.
Inputs: IGF1,2:p-3Y-IGF1R [plasma membrane] + IRS2 [cytosol]
Outputs: IGF1,2:p-IGF1R:IRS2 [plasma membrane]
Where:
  IGF1,2:p-3Y-IGF1R = complex of IGF1,2, p-Y1161,1165,1166-IGF1R
  IGF1,2 = any of IGF1, IGF2(25-91)
  p-Y1161,1165,1166-IGF1R = complex of 2 p-Y1161,Y1165,Y1166-IGF1R(741-1367), 2 IGF1R(31-736)
  p-Y1161,Y1165,Y1166-IGF1R(741-1367): with O4'-phospho-L-tyrosine at 1161, O4'-phospho-L-tyrosine at 1165, O4'-phospho-L-tyrosine at 1166
  IGF1,2:p-IGF1R:IRS2 = complex of IGF1,2:p-3Y-IGF1R, IRS2
Evidence (PubMed): 9852124, 8662806
Follows, from another pathway: IGF1,2:IGF1R autophosphorylates
Leads to: step 3

Reaction 2: IGF1,2:p-Y1161,1165,1166-IGF1R binds IRS1,4
IRS1 binds the NPEY-juxtamembrane motif of phosphorylated IGF1R (Craparo et al. 1995, He et al. 1995, Huang et al. 2001). IRS4 is also involved in signaling by IGF1R and is presumed to bind phosphorylated IGF1R in the same way as IRS1 (Qu et al. 1999, Cuevas et al. 2007). IRS1 and IRS4 are located at the plasma membrane (Karlsson et al. 2004, Fantin et al. 1998).
Inputs: IGF1,2:p-3Y-IGF1R + IRS1,4
Outputs: IGF1,2:p-IGF1R:IRS1,4
Location: plasma membrane
Where:
  IRS1,4 = any of IRS1(1-1242), IRS4
  IGF1,2:p-IGF1R:IRS1,4 = complex of IGF1,2:p-3Y-IGF1R, IRS1,4
Evidence (PubMed): 15182363, 17408801, 7541045, 7559478, 11557037, 10531310, 9553137
Follows, from another pathway: IGF1,2:IGF1R autophosphorylates
Leads to: step 3

Reaction 3: IGF1,2:p-Y1161,1165,1166-IGF1R phosphorylates IRS1,2,4
Phosphorylated IGF1R phosphorylates IRS1 (Siemeister et al. 1995, Xu et al. 1995, Takahashi et al. 1997, Rakatzi et al. 2006), IRS2 (Kim et al. 1998, Kim et al. 2004), and IRS4 (Fantin et al.1998, Karas et al. 2001, Cuevas et al. 2007) on numerous tyrosine residues. IRS4 is phosphorylated by IGF1R in HEK cells but not in primary muscle cells (Fantin et al. 1998, Schreyer et al. 2003). The phosphotyrosine resideus create binding sites for downstream effectors such as GRB2:SOS and PI3K.
Inputs: IGF1,2:p-IGF1R:IRS1,2,4 [plasma membrane] + ATP [cytosol]
Outputs: ADP [cytosol] + IGF1,2:p-IGF1R:p-IRS1,2,4 [plasma membrane]
Catalysed by: IGF1,2:p-IGF1R:IRS1,2,4 [plasma membrane], protein tyrosine kinase activity (active unit: p-Y1161,1165,1166-IGF1R) (EC 2.7.10.2)
Where:
  IGF1,2:p-IGF1R:IRS1,2,4 = complex of IGF1,2:p-3Y-IGF1R, IRS1,2,4
  IRS1,2,4 = any of IRS1(1-1242), IRS2, IRS4
  IGF1,2:p-IGF1R:p-IRS1,2,4 = complex of IGF1,2:p-3Y-IGF1R, p-IRS1,2,4
  p-IRS1,2,4 = any of p-Y-IRS4, p-6Y-IRS1, p-IRS2
  p-Y-IRS4: with O4'-phospho-L-tyrosine
  p-6Y-IRS1: with O4'-phospho-L-tyrosine at 612, O4'-phospho-L-tyrosine at 896, O4'-phospho-L-tyrosine at 1179, O4'-phospho-L-tyrosine at 662, O4'-phospho-L-tyrosine at 732, O4'-phospho-L-tyrosine at 941
  p-IRS2: with O4'-phospho-L-tyrosine
Evidence (PubMed): 8530377, 16754202, 17408801, 9832424, 7876259, 12639902, 11316748, 9852124, 9003010, 14712218, 9553137
Leads on, in another pathway, to: p-Y-IRS1,p-Y-IRS2 bind PI3K

Genes (sub-pathways included) (52): AKT2, FGF1, FGF10, FGF16, FGF17, FGF18, FGF19, FGF2, FGF20, FGF22, FGF23, FGF3, FGF4, FGF5, FGF6, FGF7, FGF8, FGF9, FGFR1, FGFR2, FGFR3, FGFR4, FLT3, FLT3LG, FRS2, GAB1, GAB2, GRB2, HRAS, IGF1, IGF1R, IGF2, IRS1, IRS2, IRS4, KL, KLB, KRAS, NRAS, PDE3B, PDPK1, PIK3C3, PIK3CA, PIK3CB, PIK3R1, PIK3R2, PIK3R4, PTPN11, SOS1, THEM4, TLR9, TRIB3

Pathway: IRS-related events triggered by IGF1R
Reactome R-HSA-2428928

Parent pathway: IGF1R signaling cascade
Sub-pathways:
- IRS-mediated signalling

The phosphorylated type 1 insulin-like growth factor receptor phosphorylates IRS1, IRS2, IRS4 and possibly other IRS/DOK family members (reviewed in Pavelic et al. 2007, Chitnis et al. 2008, Maki et al. 2010, Parrella et al. 2010, Siddle et al. 2012). The phosphorylated IRS proteins serve as scaffolds that bind the effector molecules PI3K and GRB2:SOS. PI3K then activates PKB (AKT) signaling while GRB2:SOS activates RAS-RAF-MAPK signaling.
Evidence (PubMed): 17598937, 20098959, 20975071, 21042815, 22649417, 18927274